progesterone biosynthesis

Source: MetaCyc pathway diagram

Identifier: PWY-7299

Processes:
1. NAD+ + pregnenolone => NADH + pregn-5-ene-3,20-dione + H+
   catalysed by: HsdD; 3 β-hydroxysteroid dehydrogenase/ Δ 5-->4-isomerase type 1; 3 β-hydroxysteroid dehydrogenase/ Δ 5-->4-isomerase type 2
2. pregn-5-ene-3,20-dione => progesterone
   catalysed by: 3 β-hydroxysteroid dehydrogenase/ Δ 5-->4-isomerase type 1; HsdD; 3 β-hydroxysteroid dehydrogenase/ Δ 5-->4-isomerase type 2
